CEBPB: pathway-derived functional interactions
Reactome functional interaction network. Organism: Homo sapiens.

- CEBPB acts on [expression control, same complex, shared input] ATF3, SMAD3, SMAD4.
- CEBPB acts on [expression control, same reaction] MED15, PIM1, SPI1.
- CEBPB acts on [expression control] AARS1, ABCB1, ABT1, ADAM9, ADM, AFP, AGT, AHSG, ALDH1A2, ANG, AOC3, APOB, ARHGAP24, ARL4A, ARNT, ATP8B1, AURKA, BATF, BCL2, BCL2A1, BHLHE40, BRCA1, BSCL2, BUD31, CASP9, CBX4, CCL20, CCL22, CCL3, CCL3L1, CCL4, CCL4L1, CCL5, CCND3, CCNK, CCR7, CD14, CD34, CD7, CD70, CELF1, CLEC17A, CNOT1, COL4A2, CSRP1, CTCFL, CTSH, CTSS, CXCL2, CXCL8, CXCR4, CYP19A1, DAB2, DCAF11, DCN, DDIT3, DDRGK1, DLC1, DLK1, DLX1, DPEP1, DYNC1H1, E2F2, E4F1, EAF2, EID1, EMSY, ENPP2, EPX, ERBB3, F3, F8, FABP3, FADS1, FBF1, FCER2, FGF21, FGFR1, FGFR2, FGL1, FN1, FOXA2, FOXF1, FYB1, FZD2, GMCL1, GRHL3, GSC, GSDMB, GTF2H2, GTSF1, GZF1, H1-3, H1-6, H2BC11, H2BC4, HCFC1, HCLS1, HEMGN, HEPACAM, HERPUD1, HLF, HMOX1, HOXA3, HOXA4, HOXB9, HOXD1, HP, HPN, ICAM1, ID1, IGF2, IGHG3, IGSF1, IKZF3, IL10, IL16, IL1A, IL1B, IL1RN, IL24, IL2RG, IL3, IL4, IL5, IL6, IL6R, INSR, IRF4, IRF8, ITGA5, ITGB1BP1, ITPR1, JCHAIN, KCNH2, KDM5B, KLF1, LATS1, LIN37, LMO2, LRIF1, LRRC32, LRRK2, LTBR, LY86, LYZ, MAGEA12, MAGEA2, MAGEA3, MAGEA9.
- CEBPB acts on [expression control] MAGEB1, MAGEB2, MAGEC1, MAGEC2, MDM4, MEFV, MEIS1, MGST2, MIA, MIDEAS, MLLT11, MMP19, MORN2, MSH2, NCOA5, NDRG2, NFE2, NFE2L2, NFIL3, NFKBIA, NFX1, NOP53, NOSTRIN, NOTCH3, NPAS1, NR0B2, NUP98, PASD1, PBX1, PCK2, PCNA, PCYT1B, PICALM, PIK3R5, PLCG2, PLPPR3, PLXND1, POLR2B, POLR3E, POU5F1, PPP2CA, PRKCB, PRMT1, PRMT5, PSME4, PTPRC, QKI, RASGRP1, RBM45, RBPJ, RECQL5, RGS1, RHOXF2, RHOXF2B, RNASE4, RPL13A, RPS3A, RRAGD, SAA1, SAA2, SARS1, SBNO1, SEC16A, SEPTIN2, SERPINA1, SESN2, SETD3, SFRP1, SFTPD, SLC2A4RG, SLC40A1, SMAD6, SMYD3, SP5, STAT5A, STAT5B, SUB1, TAF9, TAL1, TCF12, TESC, TEX15, THBS1, TLR10, TLR6, TLR7, TNF, TNFAIP6, TNFSF14, TRIB1, TRIM26, UBQLN1, UGT1A10, VIM, WBP2, XRCC5, XRN2, YY1AP1, ZIM2, ZKSCAN2, ZNF131, ZNF175, ZNF280A, ZNF280D, ZNF460, ZNF587, ZNF595, ZNF69, ZNF718, ZNF805.
- CEBPB acts on and is inhibited (-) by [activation, expression control, inhibition] TGFB1, TRIB3.
- CEBPB acts on and is inhibited (-) by [activation, inhibition, same complex, shared input] NFKB1, RELA.
- CEBPB acts on and is inhibited (-) by [activation, inhibition, same reaction] CEBPA, MYB.
- CEBPB acts on and is inhibited (-) by [activation, inhibition] BCL6, EHMT1, EHMT2, HMGA1, MYBL1, NR2F2, VENTX.
- CEBPB is acted on by [activation, catalysis] MAPK1, MAPK3.
- CEBPB is acted on by [activation] MAP3K11, MAPK11, MAPK14.
- CEBPB is acted on by [catalysis] RPS6KA1, RPS6KA2, RPS6KA3.
- CEBPB is acted on by [expression control, same complex, same reaction, shared input] EP300.
- CEBPB is acted on by [expression control] CTCF, EGR1, JUND, RAD21, ZBTB7A.
- CEBPB is functionally linked, without direction, to [same complex, same reaction, shared input] CREBBP, JUN, STAT3.
- CEBPB is functionally linked, without direction, to [same complex, shared input] ATF4, ESR1, FOXO1, FOXO3, FOXO4, HSF2, PTGES2, SMAD2, SMARCA2.
- CEBPB is functionally linked, without direction, to [same reaction] ADIRF, ANAPC1, ANAPC10, ANAPC11, ANAPC15, ANAPC16, ANAPC2, ANAPC4, ANAPC5, ANAPC7, CCNC, CDC16, CDC23, CDC26, CDC27, CDK19, CDK8, CEBPD, CREB1, EBF1, FAM120B, FOS, FOXA1, FOXA3, FZR1, HDAC1, HELZ2, HNF1A, HNF4A, KLF5, MED1, MED10, MED11, MED12, MED13, MED13L, MED14, MED16, MED17, MED18, MED19, MED20, MED21, MED22, MED23, MED24, MED25, MED26, MED27, MED28, MED29, MED30, MED31, MED4, MED6, MED7, MED8, MED9, NCOA1, NCOA2, NCOA3, PPARG, PPARGC1A, RB1, RXRA, SND1, SREBF1, SREBF2, STAT6, THRAP3, UBE2C, UBE2D1, UBE2E1, UBE2S, ZNF467, ZNF638.
- CEBPB is inhibited by (-) [inhibition] E2F1.